Tumor Suppressive Effects of GAS5 in Cancer Cells
Tumor Suppressive Effects of GAS5 in Cancer Cells. Jesminder Kaur, et al. Noncoding RNA. 2022 Jun;8(3):39. PMC9228804, F6

Schematic representation of PI3K/AKT/mTOR pathway. GAS5 inhibits the repression of tumor suppressor gene expression such as PTEN, FOXO and p27KIP1 via sponging oncomirs. Pathway was constructed using PathwayMapper []. Receptor tyrosine kinase (RTK), Ras homolog enriched in brain (RHEB), Tuberous sclerosis complex 1 and 2 (TSC1 and TSC2).

Possible Homo sapiens genes, matched automatically to the figure's text: GAS5, PTEN, EIF4E, TSC2, TSC1, RHEB, MTOR, EIF4B
Possible Mus musculus genes, matched automatically to the figure's text: Gas5, Pten, Eif4e, Tsc2, Tsc1, Rheb, Mtor, Eif4b
